Organism: Escherichia coli K-12
EC: 4.2.1.6

## Function
Involved in galactonate dehydratase activity. Catalyzes the dehydration of D-galactonate to 2-keto-3- deoxy-D-galactonate.

## Reactions catalysed
Galactonic acid => Water + 2-dehydro-3-deoxy-D-galactonate

Enzyme or complex: D-galactonate dehydratase (dgoD, UniProt Q6BF17)